Pathway figure: Immune cells in cardiac repair and regeneration
Paper: Immune cells in cardiac repair and regeneration. Filipa C. Simões, et al. Development. 2022 Apr 15;149(8):dev199906. PMC9124571, F2
Automatic matches of the figure's words to Homo sapiens gene names (unchecked): CCR2, CCL2, CCL7, IL10, IL18, IL17A, IL4, MERTK, CD4

Caption: Immune cell-cell interactions within the damaged heart are crucial for limiting scarring during heart repair. A key feature in the transition from an inflammatory response to permanent fibrosis or regeneration is the crosstalk between the many different immune cell types that populate the heart. Upon cardiac injury, paracrine signaling occurring between resident cardiac cells (e.g. cardiomyocytes, CCR2− macrophages and mast cells) and infiltrating populations (e.g. neutrophils and CCR2+ monocytes and macrophages) determines the kinetics of immune responses and ultimately cardiac output and function following injury. Recruited neutrophils contribute to their own clearance, and therefore resolution of inflammation, by expressing NGAL, a marker that promotes the phagocytic capacity of monocyte-derived CCR2+ Ly6Chigh pro-inflammatory macrophages. Upon ingestion of apoptotic neutrophils, CCR2+ Ly6Chigh monocyte-derived macrophages increase production of anti-inflammatory and pro-fibrotic cytokines (e.g. IL10 and TGFβ) and subsequently downregulate expression of pro-inflammatory cytokines (e.g. IL1β and TNFα). This signaling cascade promotes in situ differentiation into CCR2+ Ly6Clow macrophages and contributes to resolution of tissue inflammation. Phagocytosing macrophages also decrease IL23 expression, which reduces IL17A production by γδ T cells. Whereas γδ T cells and neutrophils release IL17A within the damaged myocardium to increase neutrophil production and recruitment to the injured heart, decreased IL17A expression reduces neutrophil accumulation, which dampens inflammation and improves tissue healing overall. CCR2+ Ly6Clow pro-reparative macrophages contribute to tissue repair by directly depositing collagen into the fibrotic scar and by activating collagen-depositing myofibroblasts via TGFβ. This pro-fibrotic repair is promoted by CD4+ and CD8+ T cells through an IFNγ-dependent pathway, but counterbalanced by eosinophil and NK cell inhibition of collagen overproduction by myofibroblasts. Please see main text for further details.
